RHEA:72335: methoxylated aromatic compound--corrinoid protein Co-methyltransferase

Enzyme classification: EC 2.1.1.382, methoxylated aromatic compound--corrinoid protein Co-methyltransferase
Equation: syringate + Co(I)-[methoxylated-aromatic-compound-specific corrinoid protein] + H(+) = 3-O-methylgallate + methyl-Co(III)-[methoxylated-aromatic-compound-specific corrinoid protein]
Left side:
- syringate: CHEBI:132111; formula C9H9O5, charge -1; SMILES COc1cc(C(=O)[O-])cc(OC)c1O
- Co(I)-[methoxylated-aromatic-compound-specific corrinoid protein]: GENERIC:18101; reactive part Co(+) (CHEBI:85033)
- H(+) [hydron]: CHEBI:15378; formula H, charge 1; SMILES [H+]
Right side:
- 3-O-methylgallate: CHEBI:19950; formula C8H7O5, charge -1; SMILES COc1cc(C(=O)[O-])cc(O)c1O
- methyl-Co(III)-[methoxylated-aromatic-compound-specific corrinoid protein]: GENERIC:18102; reactive part methyl-Co(III) (CHEBI:85035)
Reaction SMILES (left to right): COC1=CC(C(=O)[O-])=CC(OC)=C1O.[Co+].[H+]>>COC1=C(O)C(O)=CC(C(=O)[O-])=C1.C[Co+2]
Status: approved, chemically balanced.
Cross-references: MetaCyc RXN-22572
Specific form of: a methoxylated aromatic compound + Co(I)-[methoxylated-aromatic-compound-specific corrinoid protein] + H(+) = a phenol + methyl-Co(III)-[methoxylated-aromatic-compound-specific corrinoid protein] (RHEA:72283)

Literature: PMID:9654069
